Lipoprotein biosynthesis (diacylglyceryl transfer) in Helicobacter pylori (strain J99 / ATCC 700824) (Campylobacter pylori J99)

Class: Protein modification

Member: Phosphatidylglycerol--prolipoprotein diacylglyceryl transferase, gene lgt (jhp_0889), UniProt Q9ZKP6, EC 2.5.1.145
  L-cysteinyl-[prolipoprotein] + a 1,2-diacyl-sn-glycero-3-phospho-(1'-sn-glycerol) = an S-1,2-diacyl-sn-glyceryl-L-cysteinyl-[prolipoprotein] + sn-glycerol 1-phosphate + H(+) [RHEA:56712]
  Location: Cell inner membrane; Multi-pass membrane protein
  Evidence for the pathway: by sequence model
